G2A Receptor Deficiency Aggravates Atherosclerosis in Rats by Regulating Macrophages and Lipid Metabolism
The G2A Receptor Deficiency Aggravates Atherosclerosis in Rats by Regulating Macrophages and Lipid Metabolism. Xueqin Cui, et al. Front Physiol. 2021;12:659211. PMC8351205, F7

Potential mechanism of G2A deficiency in atherosclerosis development by regulating macrophages. G2A knockout in LDLR deficient background leads to an exaggerated lipid disorder and pro-atherosclerosis phenotype. The latter associates with oxidative stress and endothelial dysfunction. Increased expression of adhesion molecules and chemokines recruits more macrophages to the intima. These macrophages engulf oxidized cholesterol (oxLDL) through scavenger receptors including LOX-1, CD36, and SR-A1. However, ABCA1 and ABCG1 which participate in cholesterol efflux did not change. The disruption of lipid homeostasis in macrophages leads to cholesterol accumulation and formation of foam cells. In addition, inflammatory cytokine production by macrophages shifts them to a more pro-atherosclerosis phenotype. Moreover, PI-3K/AKT signaling pathway was found to participate in the up-regulated apoptosis. All these changes eventually contribute to aggravated aortic lesions.
